MIBiG BGC0003060: 9810-LP

Organism: Streptomyces sp. ADI98-10 (NCBI taxon 1522763)
Biosynthetic class: ribosomal, RiPP (RiPP type Lasso peptide)
Locus: KX379998.1, positions 253-4870. Evidence linking the locus to the compound: Heterologous expression [doi:10.1038/s41598-018-26620-0]
Annotation: completeness complete, quality low, entry pending.

Compounds
- 9810-LP: structure evidence: MS/MS [doi:10.1038/s41598-018-26620-0]

Genes, in cluster order
- ARA91546.1: precursor A
- ARA91547.1: macrolactam synthetase C. predicted role: biosynthetic; domains Asn_synthase
- ARA91548.1: PqqD-like protein B1. predicted role: biosynthetic, additional; domains Stand_Alone_Lasso_RRE, PF05402
- ARA91549.1: Cys protease B2. predicted role: biosynthetic; domains PF13471
- ARA91550.1: ABC transporter. predicted role: transport

References: doi:10.1038/s41598-018-26620-0